MIBiG BGC0000971: cinnabaramide A

Organism: Streptomyces cinnabarigriseus (NCBI taxon 319633)
Biosynthetic class: NRPS, Type I (release by hydrolysis); PKS, Type I
Locus: FR687018.1. Evidence linking the locus to the compound: Knock-out studies
Annotation: completeness complete, quality questionable.

Compounds
- cinnabaramide A: C19H29NO4, 335.2097 Da; SMILES [H][C@@]1(CCCC=C1)[C@H](O)[C@@]12NC(=O)[C@H](CCCCCC)[C@]1(C)OC2=O; bioactivity: cytotoxic; database ids npatlas:NPA011227

Genes, in cluster order
- CBW54656.1 (358 aa, + strand): putative methylase
- CBW54657.1 (201 aa, + strand): hypothetical protein
- P450_CDS (CBW54658.1; 324 aa, + strand): putative P450. predicted role: other
- cinR2 (CBW54659.1; 323 aa, + strand): LuxR like regulator. role: regulation
- cinT (CBW54660.1; 590 aa, + strand): Acyl-CoA ligase. role: activation / processing; domain order CAL_domain
- cinS (CBW54661.1; 331 aa, + strand): 3-oxo-acyl (ACP) synthase. role: activation / processing; domains fabH, ketoacyl-synt
- cinR (CBW54662.1; 447 aa, + strand): phenyl-acetate-CoA ligase. role: activation / processing; domain order AMP-binding
- cinQ (CBW54663.1; 331 aa, + strand): L-amino acid aminotransferase. role: scaffold biosynthesis (shown by knock-out); domain order Aminotran_4
- CBW54664.1 (205 aa, + strand): hypothetical protein
- CBW54665.1 (329 aa, + strand): ornithine cyclodeaminase. predicted role: biosynthetic, additional
- CBW54666.1 (95 aa, + strand): hypothetical protein
- CBW54667.1 (280 aa, + strand): phenazine biosynthesis protein
- cinL (CBW54668.1; 402 aa, + strand): putative cytochrome P450. role: tailoring; domains p450
- CBW54669.1 (65 aa, + strand): ferredoxin-2. predicted role: other
- CBW54670.1 (281 aa, - strand): 20S proteasome beta-subunit
- cinA (CBW54671.1; 2040 aa, + strand): polyketide synthase/non ribosomal peptide synthetase. role: scaffold biosynthesis; domain order ACP - PKS_KS(Hybrid-KS) - PKS_AT - PKS_AT - PKS_PP - Condensation_LCL
- cinB (CBW54672.1; 612 aa, + strand): non ribosomal peptide synthetase. role: scaffold biosynthesis; domain order AMP-binding - PCP
- cinC (CBW54673.1; 596 aa, + strand): ketosynthase. role: scaffold biosynthesis; domain order PKS_KS(Trans-AT-KS) - Trans-AT_docking
- cinD (CBW54674.1; 414 aa, + strand): cytochrome P450. role: tailoring; domains p450
- cinE (CBW54675.1; 274 aa, + strand): thioesterase. role: scaffold biosynthesis; domains PF00561, Abhydrolase_6
- cinF (CBW54676.1; 448 aa, + strand): octenoyl-CoA reductase/carboxylase. role: precursor biosynthesis (shown by knock-out); domain order PKS_ER
- cinR1 (CBW54677.1; 333 aa, - strand): LysR like regulator. role: regulation

Assembly line
Module 1 on cinA (PKS modular): ketosynthase - acyltransferase - ACP
Module 2 on cinB (NRPS type1): condensation (LCL) - adenylation selecting S-beta-hydroxycyclohex-2S-enylalanine [Structure-based inference]

References: PMID 21387511